4alpha-methyl-5alpha-cholest-8-en-3beta-ol + 6 Fe(II)-[cytochrome b5] + 3 O2 + 5 H(+) = 4alpha-carboxy-5alpha-cholest-8-ene-3beta-ol + 6 Fe(III)-[cytochrome b5] + 4 H2O
Rhea reaction RHEA:62780

Left side:
- 4alpha-methyl-5alpha-cholest-8-en-3beta-ol [4α-methyl-5α-cholest-8-en-3β-ol]: CHEBI:87051; formula C28H48O, charge 0; SMILES CC(C)CCC[C@@H](C)[C@H]1CC[C@H]2C3=C(CC[C@]12C)[C@@]1(C)CC[C@H](O)[C@@H](C)[C@@H]1CC3
- 6 x Fe(II)-[cytochrome b5]: GENERIC:10438; reactive part Fe(2+) (CHEBI:29033)
- 3 x O2 [dioxygen]: CHEBI:15379; formula O2, charge 0; SMILES O=O
- 5 x H(+) [hydron]: CHEBI:15378; formula H, charge 1; SMILES [H+]
Right side:
- 4alpha-carboxy-5alpha-cholest-8-ene-3beta-ol [3β-hydroxy-5α-cholest-8-ene-4α-carboxylate]: CHEBI:87055; formula C28H45O3, charge -1; SMILES CC(C)CCC[C@@H](C)[C@H]1CC[C@H]2C3=C(CC[C@]12C)[C@@]1(C)CC[C@H](O)[C@@H](C(=O)[O-])[C@@H]1CC3
- 6 x Fe(III)-[cytochrome b5]: GENERIC:10439; reactive part Fe(3+) (CHEBI:29034)
- 4 x H2O [water]: CHEBI:15377; formula H2O, charge 0; SMILES O
Reaction SMILES (left to right): [H][C@@]12CC[C@]([H])([C@H](C)CCCC(C)C)[C@@]1(C)CC/C1=C\2CC[C@@]2([H])[C@H](C)[C@@H](O)CC[C@]12C.[Fe+2].[Fe+2].[Fe+2].[Fe+2].[Fe+2].[Fe+2].O=O.O=O.O=O.[H+].[H+].[H+].[H+].[H+]>>[H][C@@]12CC[C@]([H])([C@H](C)CCCC(C)C)[C@@]1(C)CC/C1=C\2CC[C@@]2([H])[C@H](C(=O)[O-])[C@@H](O)CC[C@]12C.[Fe+3].[Fe+3].[Fe+3].[Fe+3].[Fe+3].[Fe+3].[H]O[H].[H]O[H].[H]O[H].[H]O[H]
Status: approved, chemically balanced.
Comment: Multi-step reaction: RHEA:46836 + RHEA:46840 + RHEA:46844

Enzymes curated in Swiss-Prot (6 proteins, 6 organisms):
- Homo sapiens (Human): MSMO1, Methylsterol monooxygenase 1 (Q15800; physiological direction left-to-right; experimental; PMID:21285510, PMID:28673550)
- Macaca fascicularis (Crab-eating macaque) (Cynomolgus monkey): MSMO1, Methylsterol monooxygenase 1 (Q4R4Q4; physiological direction left-to-right; by similarity)
- Mus musculus (Mouse): Msmo1, Methylsterol monooxygenase 1 (Q9CRA4; physiological direction left-to-right; by similarity)
- Pongo abelii (Sumatran orangutan) (Pongo pygmaeus abelii): MSMO1, Methylsterol monooxygenase 1 (Q5R574; physiological direction left-to-right; by similarity)
- Rattus norvegicus (Rat): Msmo1, Methylsterol monooxygenase 1 (O35532; physiological direction left-to-right; by similarity)
- Sus scrofa (Pig): MSMO1, Methylsterol monooxygenase 1 (Q6UGB2; physiological direction left-to-right; by similarity)

Literature: PMID:26114596
